Caption: Schematic representation of the retinal network and its different pathways for the processing of visual information. Visual information is processed by the ‘columnar unit’, which includes photoreceptors, bipolar cells, and retinal ganglion cells. Müller glia ensheath the entire ‘columnar unit’ of neurons providing fundamental metabolic and functional support. Horizontal cells and amacrine cells modulate the synaptic signalling between photoreceptors and bipolar cells and between bipolar cells and retinal ganglion cells, respectively. The retinal neuronal layers can be distinguished based on the location of the main cell bodies (photoreceptor layer, PL; inner nuclear layer, INL; ganglion cell layer, GCL) and of the synaptic connections between neurons (outer plexiform layer, OPL; inner plexiform layer, IPL). Retinal ganglion cell axons initially form bundles of unmyelinated fibres at the retinal nerve fibre layer (RNFL), which will then exit the eye and form the myelinated optic nerve. Rod and cone photoreceptors mediate two distinct pathways of light responses: scotopic and photopic vision. In particular, the cone pathway can be additionally distinguished according to ON and OFF, which are interconnected and differentially modulated by glutamate neurotransmission. While the mGluR6 (a metabotropic glutamate receptor) mediates the sign-inverting synapse resulting in rod and ON cone bipolar cell hyperpolarisation in response to glutamate release, the α-amino-3-hydroxy-5-methyl-4-isoxazole propionic acid (AMPA)/kainate receptor mediates the sign-conserving synapse in OFF cone bipolar cells, which depolarise in response to glutamate release under dark conditions.
Paper: Retinal Glutamate Neurotransmission: From Physiology to Pathophysiological Mechanisms of Retinal Ganglion Cell Degeneration. Isabella Boccuni, et al. Life (Basel). 2022 May;12(5):638. PMC9147752, F1
Pathway figure: Retinal Glutamate Neurotransmission: From Physiology to Pathophysiological Mechanisms of Retinal Ganglion Cell Degeneration
